Relations of Homo sapiens EIF3M in Comparative Toxicogenomics Database, through Pathway Commons
This database curates links between chemicals and genes. Its gene-to-gene pairs are inferred by rule, often only because both genes are linked to the same chemical, so the cited papers may not show a direct effect.

EIF3M has its expression controlled by FGF2 [PMID 37664457].
EIF3M has its state changed by AQP7 [PMID 11972053, 32406909]; AQP9 [PMID 11972053, 19341753, 32406909]; AS3MT [PMID 28537708, 32406909]; CTSL [PMID 23968587, 32406909]; GSTO1 [PMID 16930657, 32406909]; OGA; PNP [PMID 12928150, 19248796, 32406909]; SLCO1B1 [PMID 16479312, 32406909].
EIF3M is affected by (-)-demecolcine [PMID 23649840]; 4,4'-sulfonyldiphenol [PMID 34186270]; Arsenic Trioxide [PMID 20458559]; Cuprizon [PMID 34122009]; Delta(9)-tetrahydrocannabinol [PMID 29691375]; FR900359 [PMID 37730182]; Lactic Acid [PMID 30851411]; Vincristine [PMID 23649840]; all-trans-retinoic acid [PMID 33167477]; arsenite(3-) [PMID 32406909]; atrazine [PMID 22378314]; bisphenol A [PMID 21786754, 25181051, 30903817, 33670352, 34186270, 37567409]; cadmium atom [PMID 35301059, 37325564]; caffeine [PMID 35688186]; chloropicrin [PMID 26352163]; clozapine [PMID 34122009]; cyclosporin A [PMID 20106945]; dicrotophos [PMID 28302478]; diethylstilbestrol [PMID 36621641]; entinostat [PMID 26272509]; enzyme inhibitor [PMID 23301498]; hydrogen peroxide [PMID 21179406]; ivermectin [PMID 32959892]; ketoconazole [PMID 36621641]; methylmercury chloride [PMID 28001369].
EIF3M is affected by panobinostat [PMID 26272509]; sodium arsenite [PMID 30528433]; temozolomide [PMID 31758290]; tert-butyl hydroperoxide [PMID 15336504]; trichostatin A [PMID 24935251]; valproic acid [PMID 26272509].
EIF3M is in a complex with G3BP1.